Regulon: Daci_3836 regulon
Organism: Leptothrix cholodnii SP-6
Source: RegPrecise 3
Regulator type: Transcription factor
Size: 12 genes in 1 operons
Method: comparative genomics reconstruction; positions are relative to the first gene's start codon
Regulator family: GntR/Others
Regulator locus tag: Lcho_3020
Regulog: Daci_3836 - Comamonadaceae

Regulated operons:
Operon uahA-Lcho_3030-Lcho_3029-gatA-Lcho_3027-Lcho_3026-Lcho_3025-Lcho_3024-Lcho_3023-Lcho_3022-Lcho_3021-Daci_3836
  Site: TGTTGTATACCAGT at 13 (score 4.7)
  uahA (Lcho_3031): Allophanate hydrolase (EC 3.5.1.54)
  Lcho_3030: hypothetical protein
  Lcho_3029: hypothetical protein
  gatA (Lcho_3028): amidase AtzE family
  Lcho_3027: putative protein for oxalurate utilization
  Lcho_3026: ABC transporter, periplasmic ligand binding protein, Bmp family
  Lcho_3025: ABC transporter, permease protein
  Lcho_3024: ABC transporter, permease protein
  Lcho_3023: Isochorismatase hydrolase (EC 3.3.2.1)
  Lcho_3022: ABC transporter ATP-binding protein
  Lcho_3021: Isochorismatase hydrolase (EC 3.3.2.1)
  Daci_3836 (Lcho_3020): Transcriptional regulator, GntR family
